Ortholog: MAX-like protein X
KEGG ortholog K09113
Symbol: MLX

Pathways:
Insulin resistance (map04931)
Non-alcoholic fatty liver disease (map04932)

Diseases:
Williams-Beuren syndrome (H01439)

Functional classification:
KEGG Orthology (KO) > Brite Hierarchies > Protein families: genetic information processing > Transcription factors
Transcription factors > Eukaryotic type > Basic helix-loop-helix/leucine zipper (bHLH-ZIP) > Cell cycle controlling factors, Mad/Max

Genes in model organisms:
Homo sapiens (human): MLXIP, MLXIPL, MLX
Mus musculus (house mouse): Mlxip, Mlx, Mlxipl
Drosophila melanogaster (fruit fly): Mondo, bigmax
Caenorhabditis elegans (nematode): mxl-2, mml-1
Rattus norvegicus (rat): Mlxipl, Mlxip, Mlx
Danio rerio (zebrafish): mlxipl, mlx, mlxip

References:
Billin AN et al. Mlx, a novel Max-like BHLHZip protein that interacts with the Max network of transcription factors. J Biol Chem 274:36344-50 (1999) doi:10.1074/jbc.274.51.36344
